Type: protein
Organism: Severe acute respiratory syndrome-related coronavirus

Targets:
- S ([this protein], Severe acute respiratory syndrome-related coronavirus) up-regulates Apoptosis (phenotype) (indirect). PMID 16310778
- S ([this protein], Severe acute respiratory syndrome-related coronavirus) up-regulates the quantity of CXCL8 (indirect). PMID 17412287
- S ([this protein], Severe acute respiratory syndrome-related coronavirus) up-regulates the activity of EIF2AK3 (indirect). PMID 16940539
- S ([this protein], Severe acute respiratory syndrome-related coronavirus) up-regulates the quantity of IL6 (indirect). PMID 17412287
- S ([this protein], Severe acute respiratory syndrome-related coronavirus) up-regulates the quantity of TNF (indirect). PMID 17412287
- S ([this protein], Severe acute respiratory syndrome-related coronavirus) up-regulates the activity of CD209 by binding. PMID 15479853
- S ([this protein], Severe acute respiratory syndrome-related coronavirus) up-regulates the activity of CLEC4M by binding. PMID 15479853
- S ([this protein], Severe acute respiratory syndrome-related coronavirus) up-regulates the activity of TLR2 by binding. PMID 19185596
- S ([this protein], Severe acute respiratory syndrome-related coronavirus) down-regulates the activity of ACE2 by binding. PMID 18554741, PMID 14670965, PMID 16988814
- S ([this protein], Severe acute respiratory syndrome-related coronavirus) down-regulates the activity of EIF3F by binding. PMID 18231581
- S ([this protein], Severe acute respiratory syndrome-related coronavirus) is a component of Spike protein-ACE2 (complex). PMID 18554741
- S ([this protein], Severe acute respiratory syndrome-related coronavirus) increases the expression of DDIT3 by transcriptional regulation (indirect). PMID 16940539
- S ([this protein], Severe acute respiratory syndrome-related coronavirus) increases the expression of HSP90B1 by transcriptional regulation (indirect). PMID 16940539
- S ([this protein], Severe acute respiratory syndrome-related coronavirus) increases the expression of HSPA5 by transcriptional regulation (indirect). PMID 16940539
- S ([this protein], Severe acute respiratory syndrome-related coronavirus) up-regulates the activity of PTGS2 by transcriptional regulation. PMID 17267381
- S ([this protein], Severe acute respiratory syndrome-related coronavirus) represses the expression of ATF6 by transcriptional regulation (indirect). PMID 31226023

Regulator: S
Identifier: P59594
Protein name: Spike glycoprotein